# hsa-miR-4643

Organism: Mus musculus
Source: miRTarBase
Content: experimentally tested microRNA to target interactions; genes are those of the organism named

Weak evidence from HITS-CLIP聽, PMID 24038734 (2):
- Map4 (microtubule-associated protein 4)
- Rgs4 (regulator of G-protein signaling 4)
